Curated chemical-gene interactions, Comparative Toxicogenomics Database
Organism: organism not stated

The compound binds to protein:
- PPARA (PMID 10753628)

The compound results in increased activity of:
- PPARA (PMID 10951269)

The compound results in increased activity of protein:
- PPARA (PMID 22496397)

Interactions in context:
- the compound binds to and results in increased activity of PPARA protein (PMID 15521013, 15833929, 16054168)

Compound: Clofibrate (MeSH D002994)
